MNXR163738: S-adenosyl-L-methionine:narcotoline 4'-O-methyltransferase

Reaction: S-adenosyl-L-homocysteine (MNXM1102167) + H(+) (MNXM1) + noscapine (MNXM41512) = S-adenosyl-L-methionine (MNXM1363767) + Narcotoline (MNXM739113)
Mass and charge balanced.
Compounds:
- S-adenosyl-L-homocysteine (MNXM1102167; chebi:57856), C14H20N6O5S, charge 0, SMILES NC1=NC=NC2=C1N=CN2[C@@H]1O[C@H](CSCC[C@H]([NH3+])C(=O)[O-])[C@@H](O)[C@H]1O
- H(+) (MNXM1; mnx:PROTON), H, charge 1, SMILES [H+]
- noscapine (MNXM41512; chebi:73237), C22H23NO7, charge 0, SMILES COC1=CC=C2C(=C1OC)C(=O)O[C@@H]2[C@H]1C2=C(OC)C3=C(C=C2CCN1C)OCO3
- S-adenosyl-L-methionine (MNXM1363767; chebi:59789), C15H23N6O5S, charge 1, SMILES C[S+](CC[C@H]([NH3+])C(=O)[O-])C[C@H]1O[C@@H](N2C=NC3=C2N=CN=C3N)[C@H](O)[C@@H]1O
- Narcotoline (MNXM739113; chebi:7482), C21H21NO7, charge 0, SMILES COC1=C(OC)C2=C(C=C1)[C@@H]([C@H]1C3=C(C=C4OCOC4=C3O)CCN1C)OC2=O
EC numbers: 2.1.1.352 (3-O-acetyl-4'-O-demethylpapaveroxine 4'-O-methyltransferase)

The same reaction in each source database:
- KEGG R12262 (S-adenosyl-L-methionine:narcotoline 4'-O-methyltransferase): Narcotoline + S-Adenosyl-L-methionine <=> alpha-Narcotine + S-Adenosyl-L-homocysteine
